Regulon: sigY regulon
Organism: Bacillus subtilis 168
Source: SubtiWiki
RNA polymerase ECF-type sigma factor SigY
Regulator gene: RNA polymerase ECF (extracytoplasmic function)-type sigma factor (sigma-Y)
Function: maintenance of the SP prophage
Locus: BSU_38700
References: PMID 17675383

Activated targets (7):
Operon sigY-yxlC-yxlD-yxlE-yxlF-yxlG
  - sigY (BSU_38700), RNA polymerase ECF-type sigma factor SigY: sigma factor
  - yxlC (BSU_38690), putative anti-SigY protein: sigma factor
  - yxlD (BSU_38680), unknown: sigma factor
  - yxlE (BSU_38670), unknown: sigma factor
  - yxlF (BSU_38660), ABC transporter (ATP-binding protein): sigma factor
  - yxlG (BSU_38650), ABC transporter (membrane protein): sigma factor
- ybgB (BSU_02380), unknown: sigma factor
